MNXR150045: R07711

Reaction: (2S)-liquiritigenin + H(+) + O2 + NADPH = (2S)-6,7,4'-trihydroxyflavanone + NADP(+) + H2O
Mass and charge balanced.
Compounds:
- (2S)-liquiritigenin (MNXM1370925; chebi:28777), C15H12O4, charge 0, SMILES O=C1C[C@@H](C2=CC=C(O)C=C2)OC2=C1C=CC(O)=C2
- H(+) (MNXM1; mnx:PROTON), H, charge 1, SMILES [H+]
- O2 (MNXM735438; chebi:15379), O2, charge 0, SMILES O=O
- NADPH (MNXM738702; chebi:57783), C21H26N7O17P3, charge -4, SMILES NC(=O)C1=CN([C@@H]2O[C@H](COP(=O)([O-])OP(=O)([O-])OC[C@H]3O[C@@H](N4C=NC5=C4N=CN=C5N)[C@H](OP(=O)([O-])[O-])[C@@H]3O)[C@@H](O)[C@H]2O)C=CC1
- (2S)-6,7,4'-trihydroxyflavanone (MNXM5563; metacycM:CPD-6996), C15H12O5, charge 0, SMILES O=C1C[C@@H](C2=CC=C(O)C=C2)OC2=CC(O)=C(O)C=C12
- NADP(+) (MNXM5; chebi:58349), C21H25N7O17P3, charge -3, SMILES NC(=O)C1=CC=C[N+]([C@@H]2O[C@H](COP(=O)([O-])OP(=O)([O-])OC[C@H]3O[C@@H](N4C=NC5=C4N=CN=C5N)[C@H](OP(=O)([O-])[O-])[C@@H]3O)[C@@H](O)[C@H]2O)=C1
- H2O (WATER; mnx:WATER), H2O, charge 0, SMILES [H]O[H]
EC numbers: 1.14.13.-

The same reaction in each source database:
- KEGG R07711: Liquiritigenin + NADPH + H+ + Oxygen <=> 6,7,4'-Trihydroxyflavanone + NADP+ + H2O
- ModelSEED rxn07525 (R07711): NADPH + O2 + H+ + Liquiritigenin = H2O + NADP + 6,7,4'-Trihydroxyflavanone
